Automatic matches of the figure's words to Homo sapiens gene names (unchecked): CP, FTL, ATP13A2, PANK2, DCAF17, WDR45, COASY, PLA2G6, C19orf12, FA2H

Caption: Cellular iron homeostasis and putative involvement of NBIA‐associated genes. Iron is taken up via transferrin‐mediated endocytosis and a theorized cytoplasmic pool of free iron is termed the LIP. Free iron is safely stored within Ferritin macromolecules, via Ferritin heavy chain and FTH. Cellular iron export is facilitated via the ferroxidase activity of Ceruloplasmin. High iron concentration is required in mitochondria; however, no mitochondrial iron exporter has been found. Mitophagy is one potential mechanism for iron recycling, and several NBIA‐related genes may alter the rate of mitophagy, PANK2, COASY, C19orf12 and PLA2G6. Autophagy and mitophagy are intrinsically related, and WDR45 mutations may alter the rate of these recycling processes. FA2H and PLA2G6 may impinge on autophagy via membrane remodelling and vesicle formation. ATP13A2 has a role in divalent ion transport into the lysosome compartment, and this could include/affect iron transport into the iron‐rich lysosomal compartment. DCAF17 has not been linked to iron homeostasis. Mitochondrial‐rich vesicles have been described to be exocytosed and, together with theorized lysosomal‐derived exosomes, may represent another cellular iron secretory mechanism. Grey arrows represent theorized steps in the pathway. Black circles represent iron.
Paper: Review: Insights into molecular mechanisms of disease in neurodegeneration with brain iron accumulation: unifying theories. C. E. Arber, et al. Neuropathol Appl Neurobiol. 2016 Apr;42(3):220-241. PMC4832581, F2
Pathway figure: Cellular iron homeostasis and putative involvement of NBIA‐associated genes
